Regulated entity: BRCA1-B complex
Type: complex
Organism: Homo sapiens
Identifier: SIGNOR-C298
Members: tetra-mu3-sulfido-tetrairon, TOPBP1, BRIP1, BRCA1-BARD1 complex

Curated causal relations that act on it:
- BRCA1-BARD1 complex (complex: BRCA1, BARD1) is a component of BRCA1-B complex (complex).
  Evidence (PMID 25400280): Another BRCA1 complex, the BRCA1–B complex containing BRCA1/TopBP1 and BACH1 (also known and BRIP1/FANCJ) has been reported to play a role in HR and S‐phase cell cycle arrest. The exact role of this complex in HR remains unclear, although it is assumed that BACH1, a DNA helicase, contributes to end resection (possibly through its helicase activity) and RPA loading, whereas TopBP1 is required for ATR activation and subsequent S‐phase checkpoint activation
- BRIP1 (Fanconi anemia group J protein) is a component of BRCA1-B complex (complex).
  Evidence (PMID 25400280): Another BRCA1 complex, the BRCA1–B complex containing BRCA1/TopBP1 and BACH1 (also known and BRIP1/FANCJ) has been reported to play a role in HR and S‐phase cell cycle arrest. The exact role of this complex in HR remains unclear, although it is assumed that BACH1, a DNA helicase, contributes to end resection (possibly through its helicase activity) and RPA loading, whereas TopBP1 is required for ATR activation and subsequent S‐phase checkpoint activation
- TOPBP1 (DNA topoisomerase 2-binding protein 1) is a component of BRCA1-B complex (complex).
  Evidence (PMID 25400280): Another BRCA1 complex, the BRCA1–B complex containing BRCA1/TopBP1 and BACH1 (also known and BRIP1/FANCJ) has been reported to play a role in HR and S‐phase cell cycle arrest. The exact role of this complex in HR remains unclear, although it is assumed that BACH1, a DNA helicase, contributes to end resection (possibly through its helicase activity) and RPA loading, whereas TopBP1 is required for ATR activation and subsequent S‐phase checkpoint activation
- tetra-mu3-sulfido-tetrairon (chemical) is a component of BRCA1-B complex (complex).
  Evidence (PMID 25400280): Another BRCA1 complex, the BRCA1–B complex containing BRCA1/TopBP1 and BACH1 (also known and BRIP1/FANCJ) has been reported to play a role in HR and S‐phase cell cycle arrest. The exact role of this complex in HR remains unclear, although it is assumed that BACH1, a DNA helicase, contributes to end resection (possibly through its helicase activity) and RPA loading, whereas TopBP1 is required for ATR activation and subsequent S‐phase checkpoint activation